Transferred to 2.4.3.7
EC 2.4.99.7
Class: Transferases > Glycosyltransferases > Transferring other glycosyl groups

## Comment
Transferred entry: alpha-N-acetylneuraminyl-2,3-beta-galactosyl-1,3-N-acetylgalactosaminide 6-alpha-sialyltransferase. Now EC 2.4.3.7, alpha-N-acetylneuraminyl-2,3-beta-galactosyl-1,3-N-acetylgalactosaminide 6-alpha-sialyltransferase

## History
EC 2.4.99.7 created 1984, modified 1986, modified 2004, deleted 2022
